Benzoflavones
Mus musculus, Comparative Toxicogenomics Database, MeSH D001571

Interactions in context:
- Benzoflavones inhibits the reaction [Tetrachlorodibenzodioxin results in increased activity of AHR protein] (PMID 12644593)
